TREM2 activated by APOA2. (Human)
Organism: Homo sapiens
Type: Gene Ontology causal activity model

Activities:
1. receptor ligand activity, enabled by APOA2 [direct assay: PMID 27477018]
   input: TREM2 [PMID 27477018]
   occurs in: extracellular region [PMID 24116940]
   part of: cellular response to lipoprotein particle stimulus [PMID 27477018]
   directly positively regulates (+) step 2 (TREM2 transmembrane signaling receptor activity) [direct assay: PMID 27477018]

2. transmembrane signaling receptor activity, enabled by TREM2 [direct assay: PMID 30333625]
   input: TYROBP [PMID 29518356]
   occurs in: plasma membrane (part of microglial cell) [PMID 27477018]
   part of: cellular response to lipoprotein particle stimulus [PMID 27477018]
   directly positively regulates (+) step 3 (TYROBP protein-macromolecule adaptor activity) [direct assay: PMID 29518356]

3. protein-macromolecule adaptor activity, enabled by TYROBP [direct assay: PMID 23459077]
   input: SYK [PMID 23459077]
   occurs in: plasma membrane (part of microglial cell) [PMID 23459077]
   part of: cellular response to amyloid-beta [PMID 23459077]
   directly positively regulates (+) step 4 (SYK protein tyrosine kinase activity) [direct assay: PMID 23459077]

4. protein tyrosine kinase activity, enabled by SYK [sequence similarity: GO_REF:0000024]
   occurs in: cytoplasm (part of microglial cell) [GO_REF:0000024]
   part of: cellular response to amyloid-beta [PMID 29518356]

Gene products: APOA2, SYK, TREM2, TYROBP